SLC6A18 (Homo sapiens): relations recorded in Comparative Toxicogenomics Database
This database curates links between chemicals and genes. Its gene-to-gene pairs are inferred by rule, often only because both genes are linked to the same chemical, so the cited papers may not show a direct effect.

SLC6A18 has its state changed by CXCL8 [PMID 25435355, 28238931]; HSPA1A [PMID 25435355, 31730894].
SLC6A18 is affected by Aflatoxin B2 alpha [PMID 30157460]; N(alpha)-methyl-L-tryptophan [PMID 31054353]; Resveratrol [PMID 23557933]; benzo[a]pyrene [PMID 25435355, 27901495]; bisphenol A [PMID 31601247]; fonofos [PMID 22847954]; lead(0) [PMID 31636367]; parathion [PMID 22847954]; terbufos [PMID 22847954]; valproic acid [PMID 29154799].